Type: chemical
Organism: Homo sapiens

Targets:
[this chemical] down-regulates JAK1 by chemical inhibition. Other
[this chemical] down-regulates JAK2 by chemical inhibition. Other

Regulator: AZD1480
Identifier: CID:16659841